Pathway figure: The fatty acid synthesis pathway of E
Paper: Expression of Vibrio harveyi Acyl-ACP Synthetase Allows Efficient Entry of Exogenous Fatty Acids into the Escherichia coli Fatty Acid and Lipid A Synthetic Pathways. Yanfang Jiang, et al. Biochemistry. ;49(4):718-726. PMC2888595, F1
Possible Homo sapiens genes, matched automatically to the figure's text: MCAT, AASS, MFAP1

Caption: The fatty acid synthesis pathway of E. coli, its intersection with V. harveyi AasS and incorporation of acyl chains into complex lipids. Unsaturated fatty acid synthesis is shown below the bracket at the lower right of the figure. Unsaturated fatty acids are not found in lipid A unless the cells are grown at low temperatures (, ).
